EC 3.5.1.22: pantothenase

Reaction catalysed:
- (R)-pantothenate + H2O = (R)-pantoate + beta-alanine
Class: Hydrolases (EC 3.-.-.-) > Acting on carbon-nitrogen bonds, other than peptide bonds (EC 3.5.-.-) > In linear amides (EC 3.5.1.-)
Rhea reactions: (R)-pantothenate + H2O = (R)-pantoate + beta-alanine (RHEA:12448)
